Berberine
Electrophorus electricus, Comparative Toxicogenomics Database, MeSH D001599

Berberine results in decreased activity of protein:
- ACHE (PMID 31194956)
